JAML (Homo sapiens): relations recorded in Comparative Toxicogenomics Database
Pathway Commons computed the links between genes from records about chemicals. Many just mean that two genes share a chemical or a treatment in the cited papers.

JAML is affected by CGP 52608 [PMID 28238834]; aflatoxin B1 [PMID 22100608, 27153756]; all-trans-retinoic acid [PMID 33167477]; benzo[a]pyrene [PMID 21569818, 22228805, 22316170, 27901495, 32417428]; bisphenol A [PMID 31601247]; butanal [PMID 26079696]; cadmium atom [PMID 24376830]; cisplatin [PMID 27594783]; cyclosporin A [PMID 25562108, 27989131]; hydrogen peroxide [PMID 20044591]; leflunomide [PMID 28988120]; menadione [PMID 20044591]; nickel atom [PMID 23195993, 25583101]; ozone [PMID 35430440]; propanal [PMID 26079696]; protein kinase inhibitor [PMID 28003376]; quercitrin [PMID 25193878]; valproic acid [PMID 29154799].
JAML is in a complex with RORA.